Peroxisome proliferator-activated receptors γ inactivation leading to lung fibrosis
Organism: Homo sapiens. WikiPathways WP5681.
Classified as: respiratory system disease pathway; epithelial cell

Molecular Adverse Outcome Pathway for AOP 206, "Peroxisome proliferator-activated receptors γ inactivation leading to lung fibrosis". Key Event nodes and the relationships between them are from AOP-Wiki RDF 97191db (2026-08-01); the green pathway nodes are the molecular pathways mapped to each Key Event and approved in the molAOP Builder (snapshot 2026-08-13).

Interactions (the order is not curated; it follows the arrows of the diagram):
1. KE1270: Inactivation of PPARγ is linked to [PPAR signaling]
2. KE1270: Inactivation of PPARγ -> KE1271: Increase, Transforming growth factor-beta signaling
3. KE1271: Increase, Transforming growth factor-beta signaling is linked to [TGFB / Smad signaling]
4. KE1271: Increase, Transforming growth factor-beta signaling is linked to [TGF-beta receptor signaling]
5. KE1271: Increase, Transforming growth factor-beta signaling -> KE149: Increase, Inflammation
6. KE149: Increase, Inflammation is linked to [Inflammatory response pathway]
7. KE149: Increase, Inflammation is linked to [Cytokines and inflammatory response]
8. KE149: Increase, Inflammation -> KE1457: Epithelial Mesenchymal Transition
9. KE1457: Epithelial Mesenchymal Transition is linked to [Hallmark of cancer: metastasis and epithelial-to- mesenchymal transition]
10. KE1457: Epithelial Mesenchymal Transition -> KE1275: Collagen Deposition
11. KE1275: Collagen Deposition is linked to [Type I collagen synthesis in the context of osteogenesis imperfecta]
12. KE1275: Collagen Deposition is linked to [Metabolic pathways of fibroblasts]
13. KE1275: Collagen Deposition -> KE1276: Lung fibrosis
14. KE1276: Lung fibrosis is linked to [Lung fibrosis]

Linked pathways: TGFB / Smad signaling; Inflammatory response pathway; Lung fibrosis; Cytokines and inflammatory response; TGF-beta receptor signaling; PPAR signaling; Hallmark of cancer: metastasis and epithelial-to- mesenchymal transition; Type I collagen synthesis in the context of osteogenesis imperfecta; Metabolic pathways of fibroblasts
Notes on components:
- [TGFB / Smad signaling]: molAOP Builder mapping: high confidence, causative connection; assessment relationship=None, basis=None, specificity=None, coverage=None; approved 2026-04-12T21:39:28.789358
- [Inflammatory response pathway]: molAOP Builder mapping: high confidence, other connection; assessment relationship=None, basis=None, specificity=None, coverage=None; approved 2026-04-13T08:09:06.437923
- [Lung fibrosis]: molAOP Builder mapping: high confidence, responsive connection; assessment relationship=responsive, basis=known, specificity=includes, coverage=keysteps; approved 2026-08-10T11:16:07.981379
- [Cytokines and inflammatory response]: molAOP Builder mapping: high confidence, other connection; assessment relationship=None, basis=None, specificity=None, coverage=None; approved 2026-03-03T11:59:13.592007
- [TGF-beta receptor signaling]: molAOP Builder mapping: high confidence, responsive connection; assessment relationship=None, basis=None, specificity=None, coverage=None; approved 2026-03-16T14:15:12.513985
- [PPAR signaling]: molAOP Builder mapping: high confidence, causative connection; assessment relationship=causative, basis=known, specificity=includes, coverage=keysteps; approved 2026-08-10T11:16:41.021312
- [Hallmark of cancer: metastasis and epithelial-to- mesenchymal transition]: molAOP Builder mapping: high confidence, causative connection; assessment relationship=causative, basis=known, specificity=includes, coverage=keysteps; approved 2026-08-10T10:38:13.632138
- [Type I collagen synthesis in the context of osteogenesis imperfecta]: molAOP Builder mapping: medium confidence, other connection; assessment relationship=bidirectional, basis=likely, specificity=loose, coverage=keysteps; approved 2026-08-11T11:50:12.516922
- [Metabolic pathways of fibroblasts]: molAOP Builder mapping: medium confidence, other connection; assessment relationship=bidirectional, basis=likely, specificity=includes, coverage=minor; approved 2026-08-11T11:50:07.359975
References:
- Martens M et al. (2022) Providing Adverse Outcome Pathways from the AOP-Wiki in a Semantic Web Format to Increase Usability and Accessibility of the Content Appl In Vitro Toxicol. PMID 35388368
- Martens M et al. (2018) Introducing WikiPathways as a Data-Source to Support Adverse Outcome Pathways for Regulatory Risk Assessment of Chemicals and Nanomaterials Front Genet. PMID 30622555